Type: protein
Organism: Homo sapiens

Curated causal relations that act on it:
1. CAV1 (Caveolin-1) up-regulates the quantity of [this protein] by relocalization (indirect).
  Evidence (PMID 26095609; Homo sapiens, hepatoma cell): There has been no study regarding the route of entry of exogenous [this protein] in any cell type thus far. We found exogenous [this protein] to be internalized into HCC cells through caveolin-1-mediated, but not HSPG-mediated, endocytosis.
2. JNK (protein family: MAPK8, MAPK9, MAPK10) increases the expression of [this protein] by transcriptional regulation (indirect).
  Evidence (PMID 26095609; Homo sapiens, hepatoma cell): [this protein] Induces a Feed-Forward Loop that Is Mediated by the MKK4/JNK Signaling Cascade. To substantiate the importance of the JNK/AP-1 pathway in [this protein]-driven HCC, we performed rescue experiments using the JNK-specific inhibitor (JNKi) SP600125. JNKi suppressed the oncogenic properties conferred by [this protein] overexpression, as evidenced by the diminished abilities of HCC cells to form colonies, migrate, invade, induce angiogenesis, form hepatospheres, and resist apoptosis and chemotherapy (Figures 6F–6J). Interestingly, treatment of parental HCC cells or HCC cells overexpressing [this protein] with JNKi resulted in not only a reduction in JNK activity and modulation of downstream target genes (c-MYC and p21) but also a marked decrease in [this protein] expression, suggesting that [this protein] induces a feed-forward loop that is mediated by MKK4/JNK signaling (Figures 6K–6L).

Regulated entity: ANXA3
Identifier: P12429
Protein name: Annexin A3